Automatic matches of the figure's words to Homo sapiens gene names (unchecked): MDH1, ACOT1, MRPL11, MRPL40, MST1, IDH1, CYC1, COX5A, C7, C6, C9, COX15, COX14, COX11, COX10

Caption: The heme activator proteins (HAP) complex. The master regulator of mitochondrial biogenesis in the yeast Saccharomyces cerevisiae. The four subunits constituting the complex are represented here, HAP2 (H2), HAP3 (H3), and HAP5 (H5) are the DNA-binding subunits and HAP4 is the activating subunit. Modified from [].
Paper: Mitochondrial Biogenesis and Mitochondrial Reactive Oxygen Species (ROS): A Complex Relationship Regulated by the cAMP/PKA Signaling Pathway. Cyrielle Bouchez, et al. Cells. 2019 Apr;8(4):287. PMC6523352, F2
Pathway figure: Heme activator proteins (HAP) complex
